Pathway figure: Combination of Radiotherapy With Immunotherapy and Potential Predictive Biomarkers for Treatment of Non-Small Cell Lung Cancer Patients
Paper: The Combination of Radiotherapy With Immunotherapy and Potential Predictive Biomarkers for Treatment of Non-Small Cell Lung Cancer Patients. Lu Meng, et al. Front Immunol. 2021;12:723609. PMC8490639, F1

Caption: Mechanisms by which radiation enhances and inhibits immune response. Irradiation of tumor leads to immunogenic cell death and release of tumor neoantigens. Multiple DAMPs secreted from apoptotic tumor cells facilitate the uptake and presentation of neoantigens. Released ATP and exposure of CRT send the ‘find me’ and ‘eat me’ signal to APC and phagocyte respectively. HMGB1 promotes maturation of APC through binding with TLR4. As a result, APC migrates to lymph nodes and presents neoantigens to T cells mediated by MHC pathway. In addition to antigen presentation, type I IFN via cGAS-STING pathway and a variety of other cytokines and chemokines also take part in T cell priming and activation. The activated T cells, especially the CD8+ T cells proliferate, home to tumor, and exert their killing effect. Apart from the irradiated tumor site, effector T cells also migrate to distant tumors and drive abscopal effect. However, immune escape appears after radiation, which limits the efficacy of radiation. Upregulation of immune checkpoints, such as CTLA-4 on Tregs and PD-L1 on tumor cells, inhibits the activation and function of T cells. TGF β secreted by Tregs is capable to significantly increase the number of immunosuppressive cells in the TME, including Treg, CAF, MDSC and M2 phenotype macrophage.
